Clrn2 (MGI:MGI:3646230)
GO-CAM causal activity model. Organism: Mus musculus.

Annotated activities:
- Clrn2 acts causally upstream of or within sensory perception of sound (occurs in cochlea) [mutant phenotype: PMID 31448880]
- Clrn2 acts causally upstream of or within inner ear auditory receptor cell differentiation (occurs in cochlea) [mutant phenotype: PMID 31448880]
- Clrn2 acts causally upstream of or within stereocilium maintenance (occurs in cochlea) [mutant phenotype: PMID 31448880]
- Clrn2 has no recorded molecular function [no data found: GO_REF:0000015]
Other statements:
- Clrn2 (located in stereocilium bundle (part of auditory hair cell; part of cochlea)) [direct assay: PMID 31448880]